Organism: Pseudomonas fluorescens (strain SBW25)

Sub-pathway: 5-aminolevulinate from L-glutamyl-tRNA(Glu)
Step 1 of 2: Glutamyl-tRNA reductase, gene hemA (PFLU_0737), UniProt C3KDC5, EC 1.2.1.70
  (S)-4-amino-5-oxopentanoate + tRNA(Glu) + NADP(+) = L-glutamyl-tRNA(Glu) + NADPH + H(+) [RHEA:12344]
  Function: Catalyzes the NADPH-dependent reduction of glutamyl-tRNA(Glu) to glutamate 1-semialdehyde (GSA).
  Evidence for the pathway: by sequence model
Step 2 of 2: Glutamate-1-semialdehyde 2,1-aminomutase, gene hemL (PFLU_5401), UniProt C3K2K3, EC 5.4.3.8
  (S)-4-amino-5-oxopentanoate = 5-aminolevulinate [RHEA:14265]
  Cofactors: pyridoxal 5'-phosphate
  Location: Cytoplasm
  Evidence for the pathway: by sequence model

Sub-pathway: coproporphyrinogen-III from 5-aminolevulinate
Step 2 of 4: Porphobilinogen deaminase, gene hemC (PFLU_5934), UniProt C3K424, EC 2.5.1.61
  4 porphobilinogen + H2O = hydroxymethylbilane + 4 NH4(+) [RHEA:13185]
  Cofactors: dipyrromethane
  Evidence for the pathway: by sequence model
Step 4 of 4: Uroporphyrinogen decarboxylase, gene hemE (PFLU_0416), UniProt C3KBH3, EC 4.1.1.37
  uroporphyrinogen III + 4 H(+) = coproporphyrinogen III + 4 CO2 [RHEA:19865]
  Location: Cytoplasm
  Evidence for the pathway: by sequence model

Sub-pathway: protoporphyrinogen-IX from coproporphyrinogen-III (O2 route)
Step 1 of 1: Oxygen-dependent coproporphyrinogen-III oxidase, gene hemF (PFLU_0023), UniProt C3K4I0, EC 1.3.3.3
  coproporphyrinogen III + O2 + 2 H(+) = protoporphyrinogen IX + 2 CO2 + 2 H2O [RHEA:18257]
  Cofactors: a divalent metal cation
  Location: Cytoplasm
  Evidence for the pathway: by sequence model

Pathway: protoporphyrin-IX biosynthesis (porphyrin-containing compound metabolism) in Pseudomonas fluorescens (strain SBW25).
